Pathway figure: Lung adenocarcinoma and lung squamous cell carcinoma cancer classification, biomarker identification, and gene expression analysis using overlapping feature selection methods
Paper: Lung adenocarcinoma and lung squamous cell carcinoma cancer classification, biomarker identification, and gene expression analysis using overlapping feature selection methods. Joe W. Chen, et al. Sci Rep. 2021;11:13323. PMC8233431, F8

Caption: Peptide elongation pathway is downregulated in LUSC when compared to LUAD. The peptide elongation pathway is the most down-regulated pathway according to Reactome analysis with p-value 9.72E−6 and FDR 0.00157. The boxes partially highlighted in brown indicate the number of genes identified in the analysis that are associated with each box.
